Hydrogen sulfide biosynthesis in Chlorobium chlorochromatii (strain CaD3)

Class: Sulfur metabolism

Sub-pathway: sulfite from sulfate
Step 1 of 3: Sulfate adenylyltransferase, gene sat (Cag_1587), UniProt Q3AQ83, EC 2.7.7.4
  sulfate + ATP + H(+) = adenosine 5'-phosphosulfate + diphosphate [RHEA:18133]
  Evidence for the pathway: by sequence model
